Reaction: H+ + NADPH + Benzil <-> Unknown + NADP+ (SABIO-RK)

Rattus norvegicus: sepiapterin reductase (EC 1.1.1.153).
  H+ + Benzil + NADPH => Unknown + NADP+; rate law Michaelis-Menten; pH 6.4, 25 °C; Vmax/Km(Benzil) 2.5 l g^-1 s^-1, Km(Benzil) 2e-05 M, concentration(NADPH) 0.0001 M, Vmax 4.833e-05 mol s^-1 g^-1
Rattus norvegicus: sepiapterin reductase (EC 1.1.1.153), Spr (P18297). Source: Carbonyl reductase activity of sepiapterin reductase from rat erythrocytes (PMID 3904835).
  H+ + Benzil + NADPH => Unknown + NADP+; tissue erythrocyte; rate law Michaelis-Menten; pH 6.4, 25 °C; Km(Benzil) 1.83e-05 ± 6.5e-06 M, Vmax/Km(Benzil) 2.667 l g^-1 s^-1, concentration(NADPH) 0.0001 M, Vmax 4.833e-05 ± 3.333e-06 mol s^-1 g^-1